PLXNB1+MET
Organism: Homo sapiens

Ligands in cell-cell communication lists:
- SEMA4D (Semaphorin-4D): listed by ICELLNET v2; Semaphorin; PMID 12198496